Increased, Intracellular Calcium overload leads to Activation of calpain signalling
Key event relationship 2704, AOP-Wiki
Upstream event: Increased, Intracellular Calcium overload
Downstream event: Activation of calpain signalling

Part of:
- Calcium overload in dopaminergic neurons of the substantia nigra leading to parkinsonian motor deficits (AOP 464)